Polysorbates
Oncorhynchus mykiss, Comparative Toxicogenomics Database, MeSH D011136

Interactions in context:
- Polysorbates inhibits the reaction [Benzo(a)pyrene results in increased activity of CYP1A protein] (PMID 28802573)
